# Valsartan and amlodipine besilate
KEGG drug D09745
Also called: Exforge (TN)

[Properties]
- Component: Valsartan, Amlodipine besilate

[Efficacy]
- Antihypertensive

[Diseases]
- Hypertension

[Metabolism]
- Enzyme: CYP3A4

[Interactions]
- Drug interaction

[Class]
- Cardiovascular agent
- DG01925  Renin-angiotensin system inhibitor
- DG03231  Antihypertensive
- Metabolizing enzyme substrate
- DG01633  CYP3A/CYP3A4 substrate
- DG02913  CYP3A4 substrate

[Classification]
- Anatomical Therapeutic Chemical (ATC) classification > C CARDIOVASCULAR SYSTEM > C09 AGENTS ACTING ON THE RENIN-ANGIOTENSIN SYSTEM > C09D ANGIOTENSIN II RECEPTOR BLOCKERS (ARBs), COMBINATIONS > C09DB Angiotensin II receptor blockers (ARBs) and calcium channel blockers > C09DB01 Valsartan and amlodipine
- USP drug classification > Cardiovascular Agents > Cardiovascular Agents, Combinations > Amlodipine Besylate/ Valsartan
- Therapeutic category of drugs in Japan > 2  Agents affecting individual organs > 21  Cardiovascular agents > 214  Antihypertensives > 2149  Others
- Drug groups > Cardiovascular agent > DG01925  Renin-angiotensin system inhibitor
- Drug groups > Cardiovascular agent > DG03231  Antihypertensive
- Drug groups > Metabolizing enzyme substrate > DG01633  CYP3A/CYP3A4 substrate > DG02913  CYP3A4 substrate
- Drug classes > Cardiovascular agent > DG03231  Antihypertensive
- New drug approvals in Europe [br08329.html] > European public assessment reports (EPAR) authorised medicine
- Drug metabolizing enzymes and transporters [br08309.html] > Drug metabolizing enzymes

[Comment]
- Anmlodipine is metabolized by CYP3A4.
- Therapeutic category: 2149
- ATC code: C09DB01
- Product: D09745<JP/US>

[Cross-references]
- PubChem: 124490485
